potassium superoxide
Rattus norvegicus, Comparative Toxicogenomics Database, MeSH C039316

Effects on cell and tissue processes:
- agrimoniin inhibits the reaction [potassium superoxide results in increased histamine secretion mediated by immunoglobulin], in Peritoneum, Mast Cells (PMID 10969723)
- Astemizole inhibits the reaction [potassium superoxide results in increased histamine secretion mediated by immunoglobulin], in Peritoneum, Mast Cells (PMID 10969723)
- azelastine inhibits the reaction [potassium superoxide results in increased histamine secretion mediated by immunoglobulin], in Peritoneum, Mast Cells (PMID 10969723)
- epinastine inhibits the reaction [potassium superoxide results in increased histamine secretion mediated by immunoglobulin], in Peritoneum, Mast Cells (PMID 10969723)
- Ketotifen inhibits the reaction [potassium superoxide results in increased histamine secretion mediated by immunoglobulin], in Peritoneum, Mast Cells (PMID 10969723)
- potassium superoxide results in increased histamine secretion mediated by immunoglobulin, in Peritoneum, Mast Cells (PMID 10969723)
